Tfe3 (MGI:MGI:98511)
Organism: Mus musculus
Type: Gene Ontology causal activity model

Annotated activities:
- Tfe3 has DNA binding [direct assay: PMID 15994295]
- Tfe3 acts causally upstream of or within regulation of osteoclast differentiation [genetic interaction: PMID 11930005]
- Tfe3 acts causally upstream of or within positive regulation of DNA-templated transcription [direct assay: PMID 15994295]
Other statements:
- Tfe3 (part of transcription regulator complex) [curator inference: PMID 15994295]